Ortholog: hydroxyphenylpyruvate reductase
KEGG ortholog K18606
Symbol: HPPR
EC: 1.1.1.237

Reactions catalysed:
* Phenyllactate + NAD+ <=> Phenylpyruvate + NADH + H+ (R01370)
* Phenyllactate + NADP+ <=> Phenylpyruvate + NADPH + H+ (R01371)
* (R)-3-(4-Hydroxyphenyl)lactate + NAD+ <=> 3-(4-Hydroxyphenyl)pyruvate + NADH + H+ (R03337)
* (R)-3-(4-Hydroxyphenyl)lactate + NADP+ <=> 3-(4-Hydroxyphenyl)pyruvate + NADPH + H+ (R03339)
* (R)-3-(3,4-Dihydroxyphenyl)lactate + NAD+ <=> 3-(3,4-Dihydroxyphenyl)pyruvate + NADH + H+ (R03373)
* (R)-3-(3,4-Dihydroxyphenyl)lactate + NADP+ <=> 3-(3,4-Dihydroxyphenyl)pyruvate + NADPH + H+ (R12252)

Pathways:
* Ubiquinone and other terpenoid-quinone biosynthesis (map00130)
* Tyrosine metabolism (map00350)
* Phenylalanine metabolism (map00360)
* Tropane, piperidine and pyridine alkaloid biosynthesis (map00960)
* Metabolic pathways (map01100)
* Biosynthesis of secondary metabolites (map01110)

Functional classification:
* Enzymes > 1. Oxidoreductases > 1.1  Acting on the CH-OH group of donors > 1.1.1  With NAD+ or NADP+ as acceptor > 1.1.1.237  hydroxyphenylpyruvate reductase

Cross-references:
* GO: 0047995

References:
* Kim KH et al. Purification, cloning and functional expression of hydroxyphenylpyruvate reductase involved in rosmarinic acid biosynthesis in cell cultures of Coleus blumei. Plant Mol Biol 54:311-23 (2004) doi:10.1023/B:PLAN.0000036367.03056.b2
